MNXR180339: TR_met984_c_m

Reaction: N-acetyl-glucosamine-1-phosphate [side 1] = N-acetyl-glucosamine-1-phosphate [side 2]
Mass and charge balanced. Transport between compartments.

The same reaction in each source database:
- ModelSEED rxn33562 (TR_met984_c_m): N-acetyl-glucosamine-1-phosphate [inside] = N-acetyl-glucosamine-1-phosphate [outside]
